A KEGG ortholog group

## Functional classification
* KEGG Orthology (KO) > Brite Hierarchies > Protein families: genetic information processing > Ubiquitin system
* Ubiquitin system > Ubiquitin ligases (E3) > Multi subunit type E3 > SCF complex > Target recognizing subunit (F-box)

This ortholog is F-box protein SNE.
KEGG ortholog K27314
Symbol: SNE, SLY2

## Genes in model organisms
* Arabidopsis thaliana (thale cress): SLY2
* Oryza sativa japonica (Japanese rice): 4331940

## References
* Fu X et al. The Arabidopsis mutant sleepy1gar2-1 protein promotes plant growth by increasing the affinity of the SCFSLY1 E3 ubiquitin ligase for DELLA protein substrates. Plant Cell 16:1406-18 (2004) PMID:15161962
